A drug

[Properties]
* Formula: C20H25N5O7S2. HCl
* Exact mass: 547.0962
* Mol weight: 548.04

[Efficacy]
* Antibacterial (veterinary), Cell wall biosynthesis inhibitor

[Targets]
* penicillin binding protein

[Pathways of the targets]
* Peptidoglycan biosynthesis (ko00550)

[Class]
* Antibacterial
* DG01710  beta-Lactam antibiotic
* DG01714  Cephalosporin skeleton group
* DG01488  Cephem
* DG01776  Third-generation cephalosporin
* DG01804  Oxyimino beta-lactam

The drug described above: Cefetamet pivoxil hydrochloride (JAN)
KEGG drug D01629
Also called: Cefyl (TN)

[Classification]
* Anatomical Therapeutic Chemical (ATC) classification > J ANTIINFECTIVES FOR SYSTEMIC USE > J01 ANTIBACTERIALS FOR SYSTEMIC USE > J01D OTHER BETA-LACTAM ANTIBACTERIALS > J01DD Third-generation cephalosporins > J01DD10 Cefetamet
* Drug groups > Antibacterial > DG01710  beta-Lactam antibiotic > DG01714  Cephalosporin skeleton group > DG01488  Cephem > DG00579  Cefetamet
* Drug groups > Antibacterial > DG01776  Third-generation cephalosporin > DG00579  Cefetamet
* Drug groups > Antibacterial > DG01804  Oxyimino beta-lactam > DG00579  Cefetamet
* Antimicrobials > Antibacterials > Cell wall biosynthesis inhibitor, beta-lactam > Third-generation cephalosporin

[Comment]
* Same as: C13089
* ATC code: J01DD10
* Chemical structure group: DG00579

[Cross-references]
* CAS: 111696-23-2
* PubChem: 7848692
* ChEBI: 31369
* LigandBox: D01629
